Regulon: SlyA regulon
Organism: Escherichia coli K-12 MG1655
Source: RegulonDB 14.5
Regulator type: transcription factor
Targets: 48 genes (39 activated, 9 repressed, 0 both)
Site symmetry: inverted-repeat
Sequences: binding site in capitals, flanks in lower case
SlyA (for "hemolytic protein in Salmonella") was initially identified in Salmonella, although little is known about the regulator role of SlyA. It has been demonstrated that SlyA increases expression of hemolysin E by antagonizing the negative effects of H-NS . SlyA belongs to the MarR family of transcriptional regulators. This protein consist of two domains, an amino-terminal domain involved in dimerization and a carboxy-terminal domain indispensable for DNA recognition . It is known that SlyA recognizes a short palindromic DNA sequence of 12 bp . SlyA activity and expression are not regulated by ppGpp .
Encoded by: slyA
Also called: SlyA
Active forms: SlyA

Regulated transcription units and genes:
- fecIR (promoter fecIp, sigma70): fecI, RNA polymerase sigma factor FecI; fecR, ferric citrate regulator FecR
    repressor, site cttataacacTTAGAAAAACAAcatgttaaaa at -62.5 from the transcription start; strong evidence (automated inference based on similarity to consensus sequences; binding of purified proteins; gene expression analysis). PMID 28073397
- casABCDE12 (promoter casAp, sigma70): casA, type I-E CRISPR system Cascade subunit CasA; casB, type I-E CRISPR system Cascade subunit CasB; casC, type I-E CRISPR system Cascade subunit CasC; casD, type I-E CRISPR system Cascade subunit CasD; casE, pre-CRISPR RNA endonuclease; cas1, multifunctional nuclease Cas1; cas2, CRISPR-associated endoribonuclease Cas2
    activator, site gtgaatgtgaTTATTGAATTAAttacgccgta at 81.5 from the transcription start; strong evidence (automated inference based on similarity to consensus sequences; binding of purified proteins; gene expression analysis). PMID 28073397
- elfA: elfA, putative laminin-binding fimbrial subunit
    activator, site tacgaagagaTCAGGATGATAAcgatgaaaaa at -8.5 from the first gene; strong evidence (automated inference based on similarity to consensus sequences; binding of purified proteins; gene expression analysis). PMID 28073397
- paaABCDEFGHIJK (promoter paaAp, sigma70): paaA, phenylacetyl-CoA 1,2-epoxidase, monooxygenase subunit; paaB, phenylacetyl-CoA 1,2-epoxidase subunit B; paaC, phenylacetyl-CoA 1,2-epoxidase, structural subunit; paaD, phenylacetate degradation protein; paaE, phenylacetyl-CoA 1,2-epoxidase, reductase subunit; paaF, putative 2,3-dehydroadipyl-CoA hydratase; paaG, putative ring 1,2-epoxyphenylacetyl-CoA isomerase (oxepin-CoA forming); paaH, 3-hydroxyadipyl-CoA dehydrogenase; paaI, phenylacetyl-CoA thioesterase; paaJ, β-ketoadipyl-CoA thiolase; paaK, phenylacetate-CoA ligase
    activator, site ttgctaatagTTAAATCGCGAAtcataaaaag at -177.5 from the transcription start; strong evidence (automated inference based on similarity to consensus sequences; binding of purified proteins; gene expression analysis). PMID 28073397, 32849447
    activator, site aaataatgatTTATAAAAATAGggtgcgaaat at -74.5 from the transcription start; strong evidence (automated inference based on similarity to consensus sequences; binding of purified proteins; gene expression analysis). PMID 28073397, 32849447
    activator, site atttgtgattTTACTTAACTATtgtgtaactt at -19.5 from the transcription start; strong evidence (automated inference based on similarity to consensus sequences; binding of purified proteins; gene expression analysis). PMID 28073397, 32849447
- sgcXBCQAER: sgcX, KpLE2 phage-like element; putative endoglucanase with Zn-dependent exopeptidase domain; sgcB, putative PTS enzyme IIB component SgcB; sgcC, putative PTS enzyme IIC component SgcC; sgcQ, KpLE2 phage-like element; putative nucleoside triphosphatase; sgcA, putative PTS enzyme IIA component SgcA; sgcE, KpLE2 phage-like element; putative epimerase SgcE; sgcR, KpLE2 phage-like element; putative DNA-binding transcriptional regulator SgcR
    repressor, site ttttcttacaTTATGCTGGGAAccaacgacct at -342.5 from the first gene; strong evidence (automated inference based on similarity to consensus sequences; binding of purified proteins; gene expression analysis). PMID 28073397
    repressor, site atcctcattaTTTCAACCATAAtcactggtct at -188.5 from the first gene; strong evidence (automated inference based on similarity to consensus sequences; binding of purified proteins; gene expression analysis). PMID 28073397
- mdtM-yjiN: mdtM, multidrug efflux pump / bile salt:H+ antiporter / Na+:H+ antiporter / K+:H+ antiporter; yjiN, DUF445 domain-containing protein YjiN
    activator, site ttaattacacTTAAGGTGTATAttttctatgc at -249.5 from the first gene; strong evidence (automated inference based on similarity to consensus sequences; binding of purified proteins; gene expression analysis). PMID 28073397
- slyA: slyA, DNA-binding transcriptional dual regulator SlyA
    activator, site atatattgcgTTAGATTAATAAatattcttta at -161.5 from the first gene; strong evidence (automated inference based on similarity to consensus sequences; binding of purified proteins; gene expression analysis). PMID 28073397, 32849447
    activator, site gcataatatcTTAGCAAGCTAAttataaggag at -22.5 from the first gene; strong evidence (automated inference based on similarity to consensus sequences; binding of purified proteins; gene expression analysis; high-throughput dna affinity purification (dap) sequencing). PMID 28073397, 32849447, 34824476
- gspCDEFGHIJKLMO (promoter gspCp2, sigma70): gspC, type II secretion system protein GspC; gspD, type II secretion system secretin GspDα; gspE, type II secretion system ATPase GspE; gspF, type II secretion system protein GspF; gspG, type II secretion system major pseudopilin GspG; gspH, type II secretion system minor pseudopilin GspH; gspI, type II secretion system minor pseudopilin GspI; gspJ, type II secretion system minor pseudopilin GspJ; gspK, type II secretion system minor pseudopilin GspK; gspL, type II secretion system protein GspL; gspM, type II secretion system protein GspM; gspO, type II secretion system prepilin peptidase
    activator, site taaatacataTTACTAATATAAataaattttg at -49.5 from the transcription start; strong evidence (automated inference based on similarity to consensus sequences; binding of purified proteins; gene expression analysis). PMID 28073397
- leuO (promoter leuOp, sigma70): leuO, DNA-binding transcriptional dual regulator LeuO
    activator, site atgttaagaaTTAATGCATTAAatatataaat at -125.5 from the transcription start; strong evidence (automated inference based on similarity to consensus sequences; binding of purified proteins; gene expression analysis). PMID 28073397
    activator, site aattaatgcaTTAAATATATAAattaattatt at -117.5 from the transcription start; strong evidence (automated inference based on similarity to consensus sequences; binding of purified proteins; gene expression analysis). PMID 28073397
- pagP (promoter pagPp): pagP, Lipid A palmitoyltransferase
    activator, site atctttaatcGATGCGCGGAAAtatttaactt at -109.5 from the transcription start; weak evidence (manually curated inference based on sequence pattern discovery; gene expression analysis). PMID 30013537
    activator, site aatatttaacTTGAACAAGCGGAaataaataga at -89.0 from the transcription start; weak evidence (manually curated inference based on sequence pattern discovery; gene expression analysis). PMID 30013537
    activator, site taattgtagcTTTGCTATGCTAGtagtagattt at -10.0 from the transcription start; weak evidence (manually curated inference based on sequence pattern discovery; gene expression analysis). PMID 30013537
- rsd (promoter rsdp2, sigma70): rsd, regulator of sigma D
    activator; strong evidence (high-throughput genomic selex-chip evidence; binding of purified proteins; gene expression analysis). PMID 30225374
- rmf (promoter rmfp): rmf, ribosome modulation factor
    activator; strong evidence (high-throughput genomic selex-chip evidence; binding of purified proteins; gene expression analysis). PMID 30225374
- hlyE (promoter hlyEp): hlyE, hemolysin E
    activator, site tgtttgatatTTATCATATTAAtagaaataaa at -55.5 from the transcription start; strong evidence (binding of purified proteins; gene expression analysis). PMID 10027972, 14996792, 17892462, 32849447
    activator, site tatcatattaATAGAAATAAAGacattgacgc at -44.5 from the transcription start; strong evidence (binding of purified proteins; gene expression analysis). PMID 11053378, 14996792, 17892462, 32849447, 8861216, 10027972
    activator, site tcattacaatTTATATATTTAAagaggcgaat at 52.5 from the transcription start; strong evidence (binding of purified proteins; gene expression analysis). PMID 17892462, 32849447
    activator, site tttatatattTAAAGAGGCGAAtgattatgac at 61.5 from the transcription start; strong evidence (binding of purified proteins; gene expression analysis). PMID 17892462, 32849447
    activator, site aggcgaatgaTTATGACTGAAAtcgttgcaga at 76.5 from the transcription start; strong evidence (binding of purified proteins; gene expression analysis). PMID 17892462, 32849447
    activator, site gactgaaatcGTTGCAGATAAAacggtagaag at 90.5 from the transcription start; strong evidence (binding of purified proteins; gene expression analysis). PMID 17892462, 32849447
